RHEA:32323: ent-kaurene monooxygenase

Enzyme classification: EC 1.14.14.86, ent-kaurene monooxygenase
Equation: ent-kaur-16-ene + 3 reduced [NADPH--hemoprotein reductase] + 3 O2 = ent-kaur-16-en-19-oate + 3 oxidized [NADPH--hemoprotein reductase] + 4 H2O + 4 H(+)
Left side:
- ent-kaur-16-ene [ent-kaurene]: CHEBI:15415; formula C20H32, charge 0; SMILES C=C1C[C@@]23CC[C@@H]4C(C)(C)CCC[C@@]4(C)[C@@H]2CC[C@@H]1C3
- 3 x reduced [NADPH--hemoprotein reductase]: GENERIC:11964; reactive part FMNH2 (CHEBI:57618)
- 3 x O2 [dioxygen]: CHEBI:15379; formula O2, charge 0; SMILES O=O
Right side:
- ent-kaur-16-en-19-oate: CHEBI:57297; formula C20H29O2, charge -1; SMILES C=C1C[C@@]23CC[C@H]4[C@@](C)(CCC[C@@]4(C)C(=O)[O-])[C@@H]2CC[C@@H]1C3
- 3 x oxidized [NADPH--hemoprotein reductase]: GENERIC:11965; reactive part FMN (CHEBI:58210)
- 4 x H2O [water]: CHEBI:15377; formula H2O, charge 0; SMILES O
- 4 x H(+) [hydron]: CHEBI:15378; formula H, charge 1; SMILES [H+]
Reaction SMILES (left to right): [H][C@@]12CC[C@@H]3C[C@@]1(CC[C@]1([H])C(C)(C)CCC[C@@]21C)CC3=C.CC1=C(C)C=C2C(=C1)NC1=C(NC(=O)NC1=O)N2C[C@H](O)[C@H](O)[C@H](O)COP(=O)([O-])[O-].CC1=C(C)C=C2C(=C1)NC1=C(NC(=O)NC1=O)N2C[C@H](O)[C@H](O)[C@H](O)COP(=O)([O-])[O-].CC1=C(C)C=C2C(=C1)NC1=C(NC(=O)NC1=O)N2C[C@H](O)[C@H](O)[C@H](O)COP(=O)([O-])[O-].O=O.O=O.O=O>>[H][C@]12CC[C@]34CC(=C)[C@H](CC[C@@]3([H])[C@]1(C)CCC[C@@]2(C)C(=O)[O-])C4.CC1=C(C)C=C2C(=C1)/N=C1/C(=O)[N-]C(=O)N=C1N2C[C@H](O)[C@H](O)[C@H](O)COP(=O)([O-])[O-].CC1=C(C)C=C2C(=C1)/N=C1/C(=O)[N-]C(=O)N=C1N2C[C@H](O)[C@H](O)[C@H](O)COP(=O)([O-])[O-].CC1=C(C)C=C2C(=C1)/N=C1/C(=O)[N-]C(=O)N=C1N2C[C@H](O)[C@H](O)[C@H](O)COP(=O)([O-])[O-].[H]O[H].[H]O[H].[H]O[H].[H]O[H].[H+].[H+].[H+].[H+]
Status: approved, chemically balanced.
Gene Ontology function: GO:0052615 ent-kaurene oxidase activity
Cross-references: MetaCyc RXN-13190; KEGG R10066
Comment: Multi-step reaction: RHEA:13045 + RHEA:21304 + RHEA:10928

Enzymes curated in Swiss-Prot (6 proteins, 6 organisms):
- Arabidopsis thaliana (Mouse-ear cress): KO, Ent-kaurene oxidase, chloroplastic (Q93ZB2; physiological direction left-to-right; experimental; PMID:20698828, PMID:9952446)
- Gibberella fujikuroi (strain CBS 195.34 / IMI 58289 / NRRL A-6831) (Bakanae and foot rot disease fungus) (Fusarium fujikuroi): P450-4, Ent-kaurene oxidase P450-4 (S0E3D0; physiological direction left-to-right; experimental; PMID:11472927)
- Oryza sativa subsp. japonica (Rice): CYP701A6, Ent-kaurene oxidase 2 (Q5Z5R4; physiological direction left-to-right; experimental; PMID:22247270, PMID:22487175)
- Salvia miltiorrhiza (Chinese sage): KO, Ent-kaurene oxidase (A0A0G2RKY1; physiological direction left-to-right; experimental; PMID:26971881)
- Fusarium fujikuroi (Bakanae and foot rot disease fungus) (Gibberella fujikuroi): CYP503A1, Ent-kaurene oxidase (O94142; physiological direction left-to-right; by similarity)
- Gibberella intermedia (Bulb rot disease fungus) (Fusarium proliferatum): CYP503A1, Ent-kaurene oxidase (Q701P2; physiological direction left-to-right; by similarity)

Literature: PMID:9952446, PMID:22487175, PMID:2223832, PMID:1397591, PMID:22247270
